Pathway figure: Possible mechanism of oxidative stress in COVID-19 patients following SARS-CoV-2 infection.Proinflammatory cytokines and chemokines are released by the SARS-CoV-2 infected cells, to attract the phagocytes
Paper: Glycogen synthase kinase-3: A putative target to combat severe acute respiratory syndrome coronavirus 2 (SARS-CoV-2) pandemic. Anil Kumar Rana, et al. Cytokine Growth Factor Rev. 2021 Apr;58:92-101. PMC7446622, F2
Candidate Homo sapiens genes, from OCR of the figure and alias matching: TNF, XDH, TAC3

Caption: Possible mechanism of oxidative stress in COVID-19 patients following SARS-CoV-2 infection.Proinflammatory cytokines and chemokines are released by the SARS-CoV-2 infected cells, to attract the phagocytes. Airway epithelium and phagocytic cells (Neutrophils and Monocyte derive macrophage) carry different isoforms of NOXs, which trigger the generation of superoxide ions during cellular stress condition and directly participate in oxidative stress. Xanthine oxidoreductase is also transformed into xanthine oxidase -during stressed cellular environments and triggers ROS generation by metabolizing hypoxanthine. Tumour necrosis factor (TNF) also enhances oxidative stress by initiating the NF-κB pathway and inhibiting the complex II of the electron transport chain.TNF: Tumor necrosis factor; TNF-R: Tumor necrosis factor receptor; ATP: Adenosine triphosphate; XOR: Xanthine oxidoreductase; XO: Xanthine oxidase; ARE: Antioxidant Response Element; Nf-κB: Nuclear Factor kappa-light-chain-enhancer of activated B cells; O2: Oxygen molecule; O.−2: Superoxide anion.
